Regulon: VIBHAR_07005 regulon
Organism: Vibrio parahaemolyticus RIMD 2210633
Source: RegPrecise 3
Regulator type: Transcription factor
Size: 3 genes in 1 operons
Method: comparative genomics reconstruction; positions are relative to the first gene's start codon
Biological process: Multidrug resistance; Multidrug efflux
Regulator family: GntR/Others
Regulator locus tag: VPA0034
Regulog: VIBHAR_07005 - Vibrionales

Regulated operons:
Operon VIBHAR_07005-XAC1547-XAC1546
  Site: TAGTGTTATACATATATATAACACCA at -39 (score 6.7)
  VIBHAR_07005 (VPA0034): Transcriptional regulator, GntR family
  XAC1547 (VPA0033): ABC transporter, ATP-binding protein
  XAC1546 (VPA0032): ABC transporter, permease protein
